Glycan: (GlcNAc)5 (Man)3 (Asn)1
KEGG glycan G00020

Properties
* Mass: 1502.4 (Asn)
* Composition: (GlcNAc)5 (Man)3 (Asn)1

Reactions
* UDP-N-acetyl-D-glucosamine + G00015 <=> UDP + G00020 (R05987, EC 2.4.1.145)
* UDP-N-acetyl-D-glucosamine + G00020 <=> UDP + G00021 (R05991, EC 2.4.1.155)

Pathways
* N-Glycan biosynthesis (map00510)
* Metabolic pathways (map01100)

Modules
* N-glycan biosynthesis, complex type (M00075)

Orthologs
* alpha-1,3-mannosylglycoprotein beta-1,4-N-acetylglucosaminyltransferase A/B [EC:2.4.1.145] (K00738)
* alpha-1,3(6)-mannosylglycoprotein beta-1,6-N-acetyl-glucosaminyltransferase [EC:2.4.1.155] (K00744)

Cross-references
* CCSD:  4362 5058 7636 30028 33048 34937 35723 42024 43245
* GlycomeDB: 1646
* JCGGDB: JCGG-STR006972
